Set: FAHLGREN_24_NT_SIRNA_BIN_UP
Species: Arabidopsis thaliana
Database: PlantGSEA
Description: Over-represented 24 nt siRNA bins (Table S5 PubmedID:19307293)
Collection: Literature

Genes (46):
- AT2G01021 (uncharacterized protein)
- AT1G32140 (F-box family protein)
- AT1G17150 (Pectin lyase-like superfamily protein)
- AT3G49990 (Low temperature viability protein)
- Pnsl5 (cyclophilin 20-2)
- AT1G65990 (type 2 peroxiredoxin-related / thiol specific antioxidant / mal allergen family protein)
- AT1G15410 (aspartate-glutamate racemase family)
- GSTF14 (glutathione S-transferase (class phi) 14)
- AT5G47300 (F-box and associated interaction domains-containing protein)
- AT1G70080 (Terpenoid cyclases/Protein prenyltransferases superfamily protein)
- CYP71B4 (cytochrome P450, family 71, subfamily B, polypeptide 4)
- CTF2B (FAD/NAD(P)-binding oxidoreductase family protein)
- AT5G28463 (uncharacterized protein)
- AT4G12820 (F-box/kelch-repeat protein, putative (DUF295))
- TRM26 (RB1-inducible coiled-coil protein)
- MRD1 (mto 1 responding down 1)
- AT3G47540 (Chitinase family protein)
- UPL5 (ubiquitin protein ligase 5)
- AT1G32190 (alpha/beta-Hydrolases superfamily protein)
- AT1G50740 (Transmembrane proteins 14C)
- AT1G16630 (uncharacterized protein)
- AT4G10200 (TTF-type zinc finger protein with HAT dimerization domain-containing protein)
- AT2G41312 (ncRNA)
- ACOS5 (acyl-CoA synthetase 5)
- AT2G30810 (Gibberellin-regulated family protein)
- AT4G10740 (F-box and associated interaction domains-containing protein)
- AT5G13210 (Uncharacterized conserved protein UCP015417, vWA)
- SCL5 (scarecrow-like 5)
- YUC2 (Flavin-binding monooxygenase family protein)
- AT5G35737 (Ta11-like non-LTR retrotransposon)
- AT1G12620 (Pentatricopeptide repeat (PPR) superfamily protein)
- AT3G43970 (uncharacterized protein)
- AT1G51720 (Amino acid dehydrogenase family protein)
- AT5G01280 (GPI-anchored protein)
- TBL15 (TRICHOME BIREFRINGENCE-LIKE 15)
- AT5G41490 (F-box associated ubiquitination effector family protein)
- AT5G46930 (Plant invertase/pectin methylesterase inhibitor superfamily protein)
- CIPK25 (CBL-interacting protein kinase 25)
- AT5G40020 (Pathogenesis-related thaumatin superfamily protein)
- AT1G74290 (alpha/beta-Hydrolases superfamily protein)
- AT1G50720 (Stigma-specific Stig1 family protein)
- AT3G23970 (F-box family protein)
- AT3G45940 (Glycosyl hydrolases family 31 protein)
- ERA1 (Prenyltransferase family protein)
- AT1G33070 (MADS-box family protein)
- PRP40B (pre-mRNA-processing protein 40B)
